N-acetylneuraminate degradation in Bacillus cereus (strain ATCC 10987 / NRS 248)

Class: Amino-sugar metabolism

Sub-pathway: D-fructose 6-phosphate from N-acetylneuraminate
Step 5 of 5: Glucosamine-6-phosphate deaminase, gene nagB (BCE_4121), UniProt Q731P4, EC 3.5.99.6
  alpha-D-glucosamine 6-phosphate + H2O = beta-D-fructose 6-phosphate + NH4(+) [RHEA:12172]
  Evidence for the pathway: by sequence model
